Relations of Homo sapiens LAD1 in Comparative Toxicogenomics Database, through Pathway Commons
Gene-to-gene relations here were derived automatically, often by joining two papers through a shared chemical. They need not mean that one gene acts on the other.

LAD1 is affected by 17beta-estradiol [PMID 23019147, 31614463]; 3-Nitrobenzanthrone [PMID 34036453]; 5-aza-2'-deoxycytidine [PMID 21095227, 23300844]; BKM120 [PMID 36139627]; CGP 52608 [PMID 28238834]; N(alpha)-methyl-L-tryptophan [PMID 31054353]; Resveratrol [PMID 23557933]; S-(1,2-dichlorovinyl)-L-cysteine [PMID 35811015]; Vitamin E [PMID 19244175]; acrolein [PMID 32699268]; all-trans-retinoic acid [PMID 23830798]; alpha-pinene [PMID 32699268]; benzo[a]pyrene [PMID 27901495, 32234424]; bisphenol A [PMID 31601247]; butan-1-ol [PMID 29432896]; caffeine [PMID 35688186]; carmustine [PMID 15980968]; cisplatin [PMID 23300844]; copper(II) sulfate [PMID 19549813]; cyclosporin A [PMID 25562108]; dexamethasone [PMID 18483179]; ethylparaben [PMID 37690743]; folic acid [PMID 21867686]; ivermectin [PMID 32959892]; lipopolysaccharide [PMID 25613284, 35811015].
LAD1 is affected by nickel atom [PMID 25583101]; nickel sulfate [PMID 16780908]; ozone [PMID 32699268]; paracetamol [PMID 21420995, 22230336, 29067470, 33387578]; propanal [PMID 26079696]; quercetin [PMID 21632981]; sodium arsenite [PMID 34032870]; sotorasib [PMID 36139627]; sulindac [PMID 11507085]; sunitinib [PMID 31533062]; trametinib [PMID 36139627]; uranium atom [PMID 15672453]; urethane [PMID 28818685]; valproic acid [PMID 23527032, 29154799]; volatile organic compound [PMID 32699268].
LAD1 is in a complex with RORA.